SynGO synapse annotation of Rab3a
Organism: Mus musculus
Type: Gene Ontology causal activity model
Rationale: Immunoblotting of subcellular fractions and highly purified synaptic vesicles using specific antibodies against RAB3A indicate presence of Rab3A in synaptic vesicles. Uniprot: has lipid anchor. Experimental description: "For generation of N-terminally hexahistidine-tagged expression constructs, mouse Rab3A (primers 1236, CGGGATCCGCTTCCGCCACAGACTCTCGC, and 1209, TCAGCAGGCACAATCCTGATGAGG), Rab3B (primers 931, CATATGGCTTCAGTGACTGATGGTAAGACTGG and 932,GAATTCTGCTGCAGCAGAGGTGGGG),and Rab 3C (primers 1238, GGATCCGCCTCTGCACAAGATGCCAGG, and 1213, TTAGCAGCCACAGTTGGGCTGTGG) were cloned by PCR from mouse brain cDNA as template."
Gene products: Rab3a

Annotated activities:
1. activity of Rab3a [cell fractionation, cell-free assay, immunodetection assay, qualitative western immunoblotting: PMID 12167638]
   occurs in: synaptic vesicle membrane (part of brain) [PMID 12167638]